Complex: FACT complex
Organism: Saccharomyces cerevisiae S288C
Complex Portal accession: CPX-3215
Also called: yeast facilitator of chromatin transactions; Pob3-Spt16 complex; yFACT; yeast facilitator of chromatin transcription
Assembly: Heterodimer

A heterodimeric H2A-H2B histone chaperone, that helps reorganize nucleosomes in an ATP independent fashion. It promotes histone removal, deposition and replacement on chromatin. Due to its role in chromatin dynamics, it has a role in many cellular processes related to chromatin: DNA replication, DNA damage and repair, transcription initiation and elongation. The redundant NHP6A/B proteins(P11632/P11633) are involved in FACT function and supply the DNA binding activity, potentially destabilizing nucleosomes to promote formation of alternative chromatin structures in addition to recruiting FACT.

Properties: FACT is an abundant complex, with about 25,000 heterodimers per haploid yeast cell, or roughly one complex per three nucleosomes.

Gene Ontology: DNA replication-dependent chromatin assembly (GO:0006335); DNA-dependent DNA replication (GO:0006261); FACT complex (GO:0035101); nucleosome organization (GO:0034728)

Components:
SPT16 (FACT complex subunit SPT16, UniProt P32558), 1 copy
POB3 (FACT complex subunit POB3, UniProt Q04636), 1 copy

Evidence: biological system reconstruction evidence based on inference from background scientific knowledge used in manual assertion (ECO:0005547)
References: PMID 21454601, PMID 21807128, PMID 21362547